Disease: Vesicoureteral reflux
KEGG disease H01037
Category: Urinary system disease

Vesicoureteral reflux (VUR) is the abnormal retrograde urinary flow from the bladder to the kidney that affects approximately 1% of the general population. It is associated with an increased risk of recurrent urinary tract infection, pyelonephritis, and renal scarring.

Genes:
  (VUR2) ROBO2 (roundabout guidance receptor 2)
  (VUR3) SOX17 (SRY-box transcription factor 17)
  (VUR8) TNXB (tenascin XB)

Pathways:
  ECM-receptor interaction (hsa04512)
  Axon guidance (hsa04360)
  Wnt signaling pathway (hsa04310)
  PI3K-Akt signaling pathway (hsa04151)
  IGSF CAM signaling (hsa04517)
  Integrin signaling (hsa04518)

Networks:
  IgSF CAM signaling (nt06546)
  Integrin signaling (nt06548)

Classification:
  Human diseases in ICD-11 classification > 16 Diseases of the genitourinary system > Diseases of the urinary system > Renal tubulo-interstitial diseases > GB56  Obstructive or reflux nephropathy
  Pathway-based classification of diseases > Cellular processes > nt06546  IgSF CAM signaling
  Pathway-based classification of diseases > Cellular processes > nt06548  Integrin signaling

Cross-references:
  ICD-11: GB56.5
  MeSH: D014718
  OMIM: 610878 613674 615963

References:
  Routh JC et al. Vesicoureteral reflux: current trends in diagnosis, screening, and treatment. Eur Urol 61:773-82 (2012) doi:10.1016/j.eururo.2012.01.002
  Puri P et al. Genetics of vesicoureteral reflux. Nat Rev Urol 8:539-52 (2011) doi:10.1038/nrurol.2011.113
  Carvas F et al. The genetics of primary, nonsyndromic vesicoureteral reflux. Curr Opin Urol 20:336-42 (2010) doi:10.1097/MOU.0b013e328339b739
  Lu W et al. Disruption of ROBO2 is associated with urinary tract anomalies and confers risk of vesicoureteral reflux. Am J Hum Genet 80:616-32 (2007) PMID:17357069 [ROBO2]
  Gimelli S et al. Mutations in SOX17 are associated with congenital anomalies of the kidney and the urinary tract. Hum Mutat 31:1352-9 (2010) PMID:20960469 [SOX17]
  Gbadegesin RA et al. TNXB mutations can cause vesicoureteral reflux. J Am Soc Nephrol 24:1313-22 (2013) PMID:23620400 [TNXB]
